Reaction: ATP + DacB1 <-> ADP + phosphorylated DacB1 (SABIO-RK)

Mycobacterium tuberculosis: non-specific serine/threonine protein kinase (EC 2.7.11.1).
  DacB1 + ATP => ADP + phosphorylated DacB1; recombinant; pH 7.2, 21 °C; Km(DacB1) 1.59e-06 M, concentration(Mn2+) 0.002 M, Vmax 1.915e-07 M s^-1, concentration(Mg2+) 0.005 M, concentration(DacB1) 0 to 5e-07 M